Pathway figure: Proposed interaction between 1, 25-D3 and IGFBP-3 in MCF-7 and MCF-7/VDR cells
Paper: Role of Insulin-Like Growth Factor Binding Protein-3 in 1, 25-Dihydroxyvitamin-D3-Induced Breast Cancer Cell Apoptosis. C. Brosseau, et al. Int J Cell Biol. 2013;2013:960378. PMC3652201, F5
Text mining of the figure suggests these Homo sapiens genes: IGF1, AKT2, IGFBP3, AKT1, VDR, AKT3

Caption: Proposed interaction between 1, 25-D3 and IGFBP-3 in MCF-7 and MCF-7/VDR cells. In parental cells stimulation by 1, 25-D3 of IGFBP-3 secretion attenuates IGF-1-induced activation of Akt, leading to apoptosis. In addition, 1, 25-D3 may initiate caspase-independent pathways contributing to cell death in parental cells. In resistant cells, failure of IGFBP-3 secretion is associated with activation of the IGF-I/Akt pathway, leading to cell survival.
